Curated chemical-gene interactions, Comparative Toxicogenomics Database
Organism: Homo sapiens

The compound analog results in increased expression of mRNA:
- ANGPTL4, C3AR1, CPNE7, CTNS, EBLN2, FGF3, LAT2, LIPC, MALAT1, NCAM2, MT-ND6, OGA, PDXDC2P-NPIPB14P, PPA2, RAB3B, RN7SK, RNU2-2, RNVU1-18, S100P, SEL1L3, SF1, SNORA74A, SPON2, SSTR3, TENT5C, TGM2, TNFRSF25, TRIB3 (PMID 25716159)

The compound analog results in decreased expression of mRNA:
- ACE2, ADH1A, ADH1C, AKR1B10, AKR1B15, CCNI, CTAG1B, DHRS3, EVI5L, GGA1, GNAS, GPA33, HLA-DMB, HMGCS2, NCOA1, NCOR2, NNMT, NUPR1, PLAC8, PPP1R1B, SCGB1D2, SCGB2A2, TCF4, TGFBR3, TRIM31, USP28 (PMID 25716159)

The compound results in decreased expression of mRNA:
- ACOX2, ANLN, AOX1, ASCL1, CXCL14, ERCC6L, LRG1, MGP, MSMB, NMU (PMID 25716159)

The compound results in increased expression of mRNA:
- ACTG2, CLGN, CYP1A1, DDIT3, DHRS3, EPAS1, LAMP3, LCN2, NIBAN1, STRA6 (PMID 25716159)

The compound analog results in decreased activity of protein:
- MYC (PMID 25716159)

The compound results in decreased activity of protein:
- MYC (PMID 25716159)

Interactions in context:
- [the compound results in increased activity of NFE2L2 protein] which results in increased expression of GCLC protein (PMID 23535287)
- [the compound results in increased activity of NFE2L2 protein] which results in increased expression of GCLM protein (PMID 23535287)
- 2-(2-amino-3-methoxyphenyl)-4H-1-benzopyran-4-one inhibits the reaction [[the compound results in increased activity of NFE2L2 protein] which results in increased expression of HMOX1 protein] (PMID 23535287)
- 2-(4-morpholinyl)-8-phenyl-4H-1-benzopyran-4-one inhibits the reaction [[the compound results in increased activity of NFE2L2 protein] which results in increased expression of HMOX1 protein] (PMID 23535287)
- [the compound results in increased activity of NFE2L2 protein] which results in increased expression of HMOX1 protein (PMID 23535287)
- pyrazolanthrone inhibits the reaction [[the compound results in increased activity of NFE2L2 protein] which results in increased expression of HMOX1 protein] (PMID 23535287)
- 2-(2-amino-3-methoxyphenyl)-4H-1-benzopyran-4-one inhibits the reaction [the compound results in increased activity of NFE2L2 protein] (PMID 23535287)
- 2-(4-morpholinyl)-8-phenyl-4H-1-benzopyran-4-one inhibits the reaction [the compound results in increased activity of NFE2L2 protein] (PMID 23535287)
- the compound affects the localization of and results in increased activity of NFE2L2 protein (PMID 23535287)
- [the compound results in increased activity of NFE2L2 protein] which results in increased expression of NQO1 protein (PMID 23535287)
- pyrazolanthrone inhibits the reaction [the compound results in increased activity of NFE2L2 protein] (PMID 23535287)

Effects on cell and tissue processes:
- the compound analog results in increased positive regulation of cell death, in MCF-7 Cells (PMID 25716159)
- the compound analog results in increased positive regulation of cell death, in HEK293 Cells (PMID 25716159)
- the compound results in increased positive regulation of cell death, in MCF-7 Cells (PMID 25716159)
- the compound results in increased positive regulation of cell death, in HEK293 Cells (PMID 25716159)
- the compound affects positive regulation of cellular response to oxidative stress, in Hep G2 Cells (PMID 23535287)
- [the compound results in increased activity of NFE2L2 protein] which affects positive regulation of ERK1 and ERK2 cascade, in Hep G2 Cells (PMID 23535287)
- [the compound results in increased activity of NFE2L2 protein] which affects positive regulation of JNK cascade, in Hep G2 Cells (PMID 23535287)
- [the compound results in increased activity of NFE2L2 protein] which affects positive regulation of phosphatidylinositol 3-kinase signaling, in Hep G2 Cells (PMID 23535287)
- [the compound results in increased activity of NFE2L2 protein] which affects positive regulation of protein kinase B signaling, in Hep G2 Cells (PMID 23535287)
- the compound inhibits the reaction [Hydrogen Peroxide results in increased reactive oxygen species metabolic process], in Hep G2 Cells (PMID 23535287)

Compound: 3-hydroxy-4-prenyl-5-methoxystilbene-2-carboxylic acid (MeSH C549543)
